MNXR146122: reaction in the MetaNetX namespace

Reaction: Phthiocerol precursor + acyl carrier protein = Phthiocerol precursor bound ACP + H2O
Not balanced or not checked.
Compounds:
- Phthiocerol precursor (MNXM5898; biggM:prephth)
- acyl carrier protein (named as in the source reaction)
- Phthiocerol precursor bound ACP (MNXM5899; biggM:prephthACP)
- H2O (WATER; mnx:WATER), H2O, charge 0, SMILES [H]O[H]

The same reaction in each source database:
- BiGG PREPHACPH: Acyl carrier protein + H+ + Phthiocerol precursor = H2O H2O + Phthiocerol precursor bound ACP
